Organism: Homo sapiens
Source: HumanCyc (gene list; steps from MetaCyc)

Reactions in order:
1. S-methyl-5-thio-α-D-ribose 1-phosphate => 5-methylthioribulose-1-phosphate (EC 5.3.1.23)
   enzyme: Methylthioribose-1-phosphate isomerase, encoded by MRI1; located in cytoplasm
2. 5-methylthioribulose-1-phosphate => 5-(methylthio)-2,3-dioxopentyl phosphate + H2O (EC 4.2.1.109)
   enzyme: Probable methylthioribulose-1-phosphate dehydratase, encoded by APIP
3. 5-(methylthio)-2,3-dioxopentyl phosphate => H+ + 2-hydroxy-5-(methylthio)-3-oxopent-1-enyl phosphate (EC 5.3.2.5)
   enzyme: Enolase-phosphatase E1, encoded by ENOPH1
4. H2O + 2-hydroxy-5-(methylthio)-3-oxopent-1-enyl phosphate => 1,2-dihydroxy-5-(methylthio)pent-1-en-3-one + phosphate (EC 3.1.3.87)
   enzyme: Enolase-phosphatase E1, encoded by ENOPH1
5. 1,2-dihydroxy-5-(methylthio)pent-1-en-3-one + oxygen => H+ + formate + 2-oxo-4-methylthiobutanoate (EC 1.13.11.54)
   enzyme: 1,2-dihydroxy-3-keto-5-methylthiopentene dioxygenase, encoded by ADI1
6. 2-oxoglutaramate + L-methionine <=> L-glutamine + 4-(methylsulfanyl)-2-oxobutanoate (EC 2.6.1)
   enzyme: 2-oxo-4-methylthiobutanoate aminotransferase, encoded by CCBL1; cofactors: pyridoxal 5'-phosphate
7. 2-oxoglutaramate + H2O => 2-oxoglutarate + ammonium (EC 3.5.1.3, 3.5.1.111)

Genes (6): MRI1, APIP, ENOPH1, ADI1, KYAT1, NIT2

This is the pathway S-methyl-5-thio-α-D-ribose 1-phosphate degradation I

Identifier: PWY-4361
Synonyms: S-methyl-5-thio-α-D-ribose 1-phosphate degradation I; universal methionine salvage pathway; MTA cycle; Yang cycle
Pathway class: S-methyl-5-thio-α-D-ribose 1-phosphate Degradation
Part of: L-methionine salvage cycle II (plants); L-methionine salvage cycle III
Linked pathways: S-methyl-5-thio-α-D-ribose 1-phosphate -> S-methyl-5'-thioadenosine degradation II; L-methionine -> S-adenosyl-L-methionine biosynthesis
Expected taxonomic range: Metazoa; Archaea; Bacteria; Embryophyta
Key reactions: 1,2-dihydroxy-5-(methylthio)pent-1-en-3-one:oxygen oxidoreductase (formate-forming)
References: PMID 19946895, 7007366, 7068632, 11443076, 8694776, 11371200, 9880484, 24837359, 2153115, 17352497, 3906034, 8227039, 2854458, 8585735, 1929327, 7852397

Summary (from the reference record of this pathway):
General Background

The biosynthesis of several important metabolites involves the consumption of L-methionine through the utilization of S-adenosyl-L-methionine (SAM), in a reaction that releases S-methyl-5'-thioadenosine (MTA). These metabilites include polyamines (see spermine biosynthesis, spermidine biosynthesis I and aminopropylcadaverine biosynthesis), ethylene (see ethylene biosynthesis I (plants)), and bacterial auto-inducers (see autoinducer AI-1 biosynthesis).

MTA is a strong inhibitor of polyamine biosynthesis and transmethylation reactions, and its concentration is tightly regulated through the methionine salvage cycle, where MTA is recycled through a series of reactions back to L-methionine.

The methionine salvage pathway is present with some variations in all types of organisms [PMID 19946895]. It has been partially characterized from a number of organisms, including bacteria [PMID 8227039, 7852397, 8694776, 9880484, 11371200], plants [Baur72, Murr75, Kushad83, Miyazaki87a], yeast [PMID 3906034], protozoal parasites [PMID 8585735, 11443076] and rat [PMID 7007366, 7068632, 7852397]. The pathway was best studied in the Gram-negative bacterium Klebsiella pneumoniae.

While most of the pathway is conserved among all organisms, several variants exist that differ in the initial steps of the pathway, between S-methyl-5'-thioadenosine (MTA) and 5-methylthioribulose 1-phosphate (MTRP). These variants, describing bacteria and plants, higher eukaryotes, and protozoa, are described by several pathways under S-methyl-5'-thioadenosine Degradation. This metabolic differences in the early steps of the methionine salvage pathway are being exploited for developing new drugs targeted against pathogenic microorganisms that utilize the MTA nucleosidase-MTR kinase pathway [PMID 2854458, 2153115, 1929327].

About This Pathway

This pathway describes the conserved part of the methionine salvage cycle, starting with S-methyl-5-thio-α-D-ribose 1-phosphate. In 6 steps, comprising an isomerase, a dehydratase, an enolase, a phosphatase, an oxygenase, and a transaminase, S-methyl-5-thio-α-D-ribose 1-phosphate is converted to L-methionine [PMID 19946895]. The last enzyme, a glutamine-dependent transaminase, produces the byproduct 2-oxoglutaramate, which is believed to be toxic. Thus an additional enzyme, an ω-amidase that converts the latter to 2-oxoglutarate, is also considered a part of the pathway [PMID 24837359].

A few notes of interest about the enzymes of this pathway

At least in some strains, such as Bacillus subtilis, EC 5.3.2.5, 2,3-diketo-5-methylthiopentyl-1-phosphate enolase, is a member of the RubisCO protein family [PMID 17352497].

The reaction catalyzed by EC 1.13.11.54, acireductone dioxygenase [iron(II)-requiring], can occur non-enzymatically in the presence of air [PMID 7852397]. It is yet unknown whether the non-enzymatic reaction occurs in vivo [PMID 7852397].

If the enzyme that usually catalyzes EC 1.13.11.54, acireductone dioxygenase [iron(II)-requiring] binds a Ni2+ instead of Fe2+, it catalyzes a different reaction ( EC 1.13.11.53, acireductone dioxygenase (Ni2+-requiring)), forming a shunt of the methionine salvage pathway (see 3-methylthiopropanoate biosynthesis) [PMID 11371200, 9880484, 7852397]. The purpose of this off-pathway reaction is yet unknown; it may, however, provide a mechanism for regulating L-methionine levels in vivo [PMID 11371200].

In some organisms the reactions catalyzed by EC 5.3.2.5, 2,3-diketo-5-methylthiopentyl-1-phosphate enolase and EC 3.1.3.87, 2-hydroxy-3-keto-5-methylthiopentenyl-1-phosphate phosphatase are catalyzed by a single enzyme, EC 3.1.3.77, acireductone synthase (MtnC).
